IL-7 signaling pathway(JAK1 JAK3 STAT5) ( IL-7 signaling(JAK1 JAK3 STAT5) )

Organism: Homo sapiens
Source: INOH (Pathway Commons 12) P134

References, PMID: 16303314, 15996891, 10379911

Child pathways:
- AKT(PKB)-Bad signaling ( IL-7 signaling(JAK1 JAK3 STAT5) )

Steps, following the curated links (steps without a link are placed after those that make their inputs):

(1) Binding
IL-7 [extracellular] + common gamma [integral component of plasma membrane] + IL-7R alpha [integral component of plasma membrane] => IL-7:JAK1:IL-7R:JAK3 [plasma membrane]
Where:
  IL-7: any of IL7
  common gamma: any of IL2RG
  IL-7R alpha: any of IL7R
  IL-7:JAK1:IL-7R:JAK3 = complex of JAK1:IL-7R:JAK3 {form 2}, IL-7
  JAK1:IL-7R:JAK3 {form 2} = complex of JAK1, JAK3, IL-7R {form 1}
  JAK1: any of JAK1
  JAK3: any of JAK3
  IL-7R {form 1} = complex of common gamma, IL-7R alpha
References, PMID: 15996891
Next: step 2

(2) Autophosphorylation
JAK1 + JAK3 => JAK1_p {phosphorylated} + JAK3_p {phosphorylated}
Takes place in: extrinsic component of cytoplasmic side of plasma membrane
Where:
  JAK1_p: any of JAK1
  JAK3_p: any of JAK3
References, PMID: 16303314, 15996891, 9287210, 15541651
Next: step 3

(3) Phosphorylation
IL-7R alpha => IL-7R alpha_p {phosphorylated at 449}
Takes place in: integral component of plasma membrane
Enzyme or catalyst: JAK3_p {phosphorylated} [extrinsic component of cytoplasmic side of plasma membrane] | JAK1_p {phosphorylated} [extrinsic component of cytoplasmic side of plasma membrane]
Where:
  IL-7R alpha_p: any of IL7R
References, PMID: 16303314
Next: step 10, step 4

(4) Binding
STAT5 [cytosol] + IL-7R alpha_p {phosphorylated at 449} [integral component of plasma membrane] => JAK1:IL-7R:JAK3:STAT5 {form 1} [plasma membrane]
Where:
  STAT5: any of STAT5B, STAT5A
  JAK1:IL-7R:JAK3:STAT5 {form 1} = complex of IL-7R {form 2}, JAK1_p {phosphorylated}, JAK3_p {phosphorylated}, STAT5
  IL-7R {form 2} = complex of common gamma, IL-7R alpha_p {phosphorylated at 449}
References, PMID: 16303314, 15996891
Next: step 5

(5) Phosphorylation
STAT5 => STAT5_p {phosphorylated}
Takes place in: extrinsic component of cytoplasmic side of plasma membrane
Enzyme or catalyst: JAK3_p {phosphorylated} | JAK1_p {phosphorylated}
Where:
  STAT5_p: any of STAT5B, STAT5A
References, PMID: 16303314
Next: step 6

(6) Dissociation
JAK1:IL-7R:JAK3:STAT5 {form 2} [plasma membrane] => JAK1:IL-7R:JAK3 {form 1} [plasma membrane] + STAT5_p {phosphorylated} [cytosol]
Where:
  JAK1:IL-7R:JAK3:STAT5 {form 2} = complex of JAK3_p {phosphorylated}, IL-7R {form 2}, STAT5_p {phosphorylated}, JAK1_p {phosphorylated}
  JAK1:IL-7R:JAK3 {form 1} = complex of IL-7R {form 2}, JAK3_p {phosphorylated}, JAK1_p {phosphorylated}
References, PMID: 15996891, 16303314
Next: step 7

(7) Binding
STAT5_p {phosphorylated} + STAT5_p {phosphorylated} => STAT5 homodimer
Takes place in: cytosol
Where:
  STAT5 homodimer = complex of STAT5_p {phosphorylated}, STAT5_p {phosphorylated}
References, PMID: 16868550, 14564341, 15125881, 10379911, 15996891
Next: step 8

(8) Translocation
STAT5 homodimer [cytosol] => STAT5 homodimer [nucleus]
References, PMID: 14564341, 15996891, 10379911, 16868550, 15125881, 15561601
Next: step 9

(9) Binding
GAS (IGS_0000018) (DNA) [chromatin] + STAT5 homodimer [nucleus] => STAT5 homodimer:GAS [nucleus]
Where:
  STAT5 homodimer:GAS = complex of STAT5 homodimer, GAS (IGS_0000018) (DNA)
References, PMID: 15561601, 10379911

(10) Binding
IL-7R alpha_p {phosphorylated at 449} [integral component of plasma membrane] + p85 [cytosol] => PI3K:JAK1:IL-7R:JAK3 [plasma membrane]
Where:
  p85: any of PIK3R1, PIK3R2
  PI3K:JAK1:IL-7R:JAK3 = complex of JAK1_p {phosphorylated}, PI3K {form 1}, IL-7R {form 2}, JAK3_p {phosphorylated}
  PI3K {form 1} = complex of p110, p85
  p110: any of PIK3CD, PIK3CB, PIK3CA
References, PMID: 16303314, 15996891
Next: step 11

(11) Phosphorylation
p85 => p85_p {phosphorylated}
Takes place in: extrinsic component of cytoplasmic side of plasma membrane
Enzyme or catalyst: JAK3_p {phosphorylated}
Where:
  p85_p: any of PIK3R1, PIK3R2
References, PMID: 16303314, 7662955, 15996891

(12) Translocation
Bad [cytosol] => Bad [mitochondria]
Where:
  Bad: any of BAD
References, PMID: 15996891

Members (sub-pathways included) (184): ACVR1, ACVR1B, ACVR2A, ACVR2B, ACVRL1, AKT1, AKT2, AKT3, ALK, AMHR2, ARAF, BAD, BMPR1A, BMPR1B, BMPR2, BRAF, BTK, CAMK2A, CAMK2B, CAMK2D, CAMK2G, CCNH, CDC7, CDK1, CDK2, CDK3, CDK4, CDK5, CDK6, CDK7, CDK8, CDK9, CHUK, CSK, CSNK1A1, CSNK1D, CSNK1E, CSNK1G1, CSNK1G2, CSNK1G3, EGFR, FGFR1, FGFR2, FGFR3, FGFR4, FLT1, FLT4, FYN, GFRA1, GRK2, GRK3, GRK4, GRK5, GRK6, GRK7, GSK3A, GSK3B, IGF1R, IGS_0000018, IKBKB, IKBKE, IKBKG, IL2RG, IL7, IL7R, INSR, IRAK1, IRAK2, IRAK4, ITK, JAK1, JAK2, JAK3, KDR, KIT, LCK, LTK, MAP2K1, MAP2K2, MAP2K3, MAP2K4, MAP2K5, MAP2K6, MAP2K7, MAP3K1, MAP3K10, MAP3K11, MAP3K12, MAP3K13, MAP3K14, MAP3K2, MAP3K21, MAP3K3, MAP3K5, MAP3K7, MAP3K8, MAP3K9, MAP4K2, MAP4K3, MAPK1, MAPK10, MAPK11, MAPK12, MAPK13, MAPK14, MAPK3, MAPK7, MAPK8, MAPK9, MAPKAPK2, MAPKAPK3, MAPKAPK5, MET, MKNK1, MNAT1, MOS, MTOR, NGFR, NLK, NTRK1, PAK1, PAK2, PAK4, PAK5, PAK6, PDGFRA, PDGFRB, PDPK1, PIK3CA, PIK3CB, PIK3CD, PIK3R1, PIK3R2, PLK1, PLK3, PRKAA1, PRKAA2, PRKAB1, PRKAB2, PRKACA, PRKACB, PRKACG, PRKAG1, PRKAG2, PRKAG3, PRKAR1A, PRKAR1B, PRKAR2A, PRKAR2B, PRKCA, PRKCB, PRKCD, PRKCE, PRKCG, PRKCH, PRKCI, PRKCQ, PRKCZ, PRKG1, PRKG2, PTK2, PTK2B, RAF1, RIPK1, RIPK2, RIPK3, RPS6KA1, RPS6KA2, RPS6KA3, RPS6KA6, RPS6KB1, RPS6KB2, RYK, SRC, STAT5A, STAT5B, SYK, TEC, TGFBR1, TGFBR2, TYK2, WEE1, YWHAQ, ZAP70
Drosophila melanogaster genes: Akt
Caenorhabditis elegans genes: akt-1